Reaction: UDP-N-acetyl-alpha-D-glucosamine (MNXM1104529) + 2 H(+) (MNXM1) = UDP-2-acetamido-4-dehydro-2,6-dideoxy-beta-D-glucose (MNXM1785) + H2O (WATER)
Mass and charge balanced.

The same reaction in each source database:
- ModelSEED: UDP-N-acetylglucosamine = H2O + UDP-2-acetamido-4-dehydro-2,6-dideoxyglucose

Names: UDP-N-acetylglucosamine C-6 dehydratase; RXN-13252.c; UDP-N-acetyl-alpha-D-glucosamine hydro-lyase; UDP-N-acetylglucosamine 4,6-dehydratase (configuration-retaining)
EC numbers: 4.2.1.135 (UDP-N-acetylglucosamine 4,6-dehydratase (configuration-retaining))
Source identifiers: ModelSEED rxn23510
MetaNetX MNXR176640
